References for The α-Crystallin Chaperone (CryA) Family (TC 8.A.172)

Alam, S., C.S. Abdullah, R. Aishwarya, M. Morshed, S.S. Nitu, S. Miriyala, M. Panchatcharam, C.G. Kevil, A.W. Orr, and M.S. Bhuiyan. (2020). Dysfunctional Mitochondrial Dynamic and Oxidative Phosphorylation Precedes Cardiac Dysfunction in R120G-αB-Crystallin-Induced Desmin-Related Cardiomyopathy. J Am Heart Assoc 9: e017195.
Allocca, S., M. Ciano, M.C. Ciardulli, C. D''Ambrosio, A. Scaloni, D. Sarnataro, M.G. Caporaso, M. D''Agostino, and S. Bonatti. (2018). An αB-Crystallin Peptide Rescues Compartmentalization and Trafficking Response to Cu Overload of ATP7B-H1069Q, the Most Frequent Cause of Wilson Disease in the Caucasian Population. Int J Mol Sci 19:.
Andley, U.P. (2008). The lens epithelium: focus on the expression and function of the α-crystallin chaperones. Int J Biochem. Cell Biol. 40: 317-323.
Dremina, E.S., V.S. Sharov, and C. Schöneich. (2012). Heat-shock proteins attenuate SERCA inactivation by the anti-apoptotic protein Bcl-2: possible implications for the ER Ca2+-mediated apoptosis. Biochem. J. 444: 127-139.
Huang, H., H. Li, K. Shi, L. Wang, X. Zhang, and X. Zhu. (2018). TREK‑TRAAK two‑pore domain potassium channels protect human retinal pigment epithelium cells from oxidative stress. Int J Mol Med 42: 2584-2594.
Nguyen, L.K.C., A. Shimizu, J.E.C. Soh, M. Komeno, A. Sato, and H. Ogita. (2021). Transmembrane protein 168 mutation reduces cardiomyocyte cell surface expression of Nav1.5 through αB-crystallin intracellular dynamics. J Biochem. [Epub: Ahead of Print]
Reddy, V.S. and G.B. Reddy. (2015). Emerging role for αB-crystallin as a therapeutic agent: pros and cons. Curr Mol Med 15: 47-61.
Ren, Z., Z. Dong, P. Xie, J. Lv, Y. Hu, Z. Guan, C. Zhang, and W. Yu. (2020). PNU282987 inhibits amyloid‑β aggregation by upregulating astrocytic endogenous αB‑crystallin and HSP‑70 via regulation of the α7AChR, PI3K/Akt/HSF‑1 signaling axis. Mol Med Rep 22: 201-208.
Thornell, E. and A. Aquilina. (2015). Regulation of αA- and αB-crystallins via phosphorylation in cellular homeostasis. Cell Mol Life Sci 72: 4127-4137.